Drug: Idebenone (JAN/USAN/INN)
KEGG drug D01750
Also called: Raxone (TN)

Properties
* Formula: C19H30O5
* Exact mass: 338.2093
* Mol weight: 338.44

Efficacy
* Nootropic

Classification
* Anatomical Therapeutic Chemical (ATC) classification > N NERVOUS SYSTEM > N06 PSYCHOANALEPTICS > N06B PSYCHOSTIMULANTS, AGENTS USED FOR ADHD AND NOOTROPICS > N06BX Other psychostimulants and nootropics > N06BX13 Idebenone
* New drug approvals in Europe [br08329.html] > European public assessment reports (EPAR) authorised medicine

Comment
* Treatment of Duchenne muscular dystrophy (DMD) and Leber's hereditary optic neuropathy (LHON)
* ATC code: N06BX13

Cross-references
* CAS: 58186-27-9
* PubChem: 7848813
* ChEBI: 31687
* LigandBox: D01750
* NIKKAJI: J22.706D
